Pathway figure: Role of the Wnt-Frizzled system in cardiac pathophysiology: a rapidly developing, poorly understood area with enormous potential
Paper: Role of the Wnt-Frizzled system in cardiac pathophysiology: a rapidly developing, poorly understood area with enormous potential. Kristin Dawson, et al. J Physiol. 2013 Mar 15;591(Pt 6):1409-1432. PMC3607163, Figure 1
Automatic matches of the figure's words to Homo sapiens gene names (unchecked): CTNNB1, DVL1, APC, GSK3B, TBP, CCND1, LRP6, LRP5

Caption: A, when sFRP inhibits Wnt or Frizzled or Dkk binds LRP5/6, Wnt signalling is suppressed. The destruction complex (composed of Axin, APC, CK1α, GSK-3β and β-catenin) is assembled. CK1α phosphorylates β-catenin at Ser45, which is followed by phosphorylation at Ser33, Ser37 and Thr41 by GSK-3β. The phosphorylation sites are recognized by the E3-ligase BTrCP and β-catenin is ubiquitinated and targeted to proteasomes for degradation. Transcription of Wnt-responsive genes is repressed by HDAC and Groucho binding to TCF/Lef. B, when Wnt binds to the Frizzled receptor, Wnt signalling is activated. Axin and Dvl-1 are recruited to the membrane and free cytosolic β-catenin accumulates. Non-phosphorylated β-catenin translocates into the nucleus, where it binds TCF/Lef (displacing Groucho) and activates transcription. Among the Wnt-responsive genes that are activated, WISP-1 activates Akt. Akt phosphorylates GSK-3β at Ser9, enhancing its inhibition. Abbreviations: APC, adenomatous polyposis coli; BTrCP, β-transducin repeat containing protein; CK1α, casein kinase 1α; CM, cell membrane; GSK-3β, glycogen synthase kinase 3β; Dkk, Dickkopf; Dvl-1; Dishevelled-1; HDAC, histone deacetylase; NP, nuclear pore; sFRP, secreted frizzled related protein; TCF/Lef, T-cell factor/lymphoid enhancer-binding factor; WISP-1, wnt1 inducible signalling pathway protein 1; TBP, TATA-binding protein.
